MiR-223 as a Regulator and Therapeutic Target in Liver Diseases
MiR-223 as a Regulator and Therapeutic Target in Liver Diseases. Jiarong Gu, et al. Front Immunol. 2022;13:860661. PMC8965842, F4

Role of miR-223 in the progression of NAFLD and ALD. During HFD, free fatty acids elevate miR-223 expression in neutrophils by regulating APOE/PU.1 signaling. MiR-223 directly targets NLRP3, CXCL2, IL-6 to ameliorate inflammatory responses. And miR-223 can also form a feedback loop to prevent NASH progression by promoting the preferential uptake of neutrophil-derived miR-223/APOE-enriched EVs in hepatocytes. IL-6 signaling promotes macrophages to release miR-223-enriched exosomes that inhibit expression of several miR-223-targeted genes in hepatocytes, thereby attenuating NASH-associated liver fibrosis. In addition, PPARγ/miR-223 axis control macrophage polarization and protects against diet-induced adipose tissue inflammatory response and systemic insulin resistance. PPARγ can enhance miR-223 expression by directly binding to pre-miR-223 promoter. MiR-223 is required for PPARγ-induced M2 macrophage polarization by controlling expression of the target genes Nfat5 and Rasa1. Moreover, miR-223 inhibits Pknox1 expression, thereby suppressing proinflammatory activation of M1 response. Ethanol elevates miR-223 levels. MiR-223 attenuates neutrophil function by inhibiting the IL-6–p47phox–ROS pathway, thereby protecting against ALD.

Possible Homo sapiens genes, matched automatically to the figure's text: NLRP3, CXCL2, APOE, STAT3, VTA1, PKNOX1, LDLR, CXCL10
